MNXR171688: reaction in the MetaNetX namespace

Reaction: 2 Fe(II)-[cytochrome b5] (MNXM1090125) + N(omega)-hydroxy-L-arginine (MNXM1371096) = 2 Fe(III)-[cytochrome b5] (MNXM1090126) + L-arginine (MNXM739527) + H2O (WATER)
Not balanced or not checked.
Compounds:
- Fe(II)-[cytochrome b5] (MNXM1090125; rheaG:10438)
- N(omega)-hydroxy-L-arginine (MNXM1371096; chebi:60107), C6H15N4O3, charge 1, SMILES [NH2+]=C(NO)NCCC[C@H]([NH3+])C(=O)[O-]
- Fe(III)-[cytochrome b5] (MNXM1090126; rheaG:10439)
- L-arginine (MNXM739527; chebi:32682), C6H15N4O2, charge 1, SMILES NC(=[NH2+])NCCC[C@H]([NH3+])C(=O)[O-]
- H2O (WATER; mnx:WATER), H2O, charge 0, SMILES [H]O[H]

The same reaction in each source database:
- Rhea 61644: N(omega)-hydroxy-L-arginine + 2 Fe(II)-[cytochrome b5] + 2 H(+) = L-arginine + 2 Fe(III)-[cytochrome b5] + H2O
